Pathway: UMP biosynthesis via de novo pathway
Organism: Caldicellulosiruptor bescii (strain ATCC BAA-1888 / DSM 6725 / KCTC 15123 / Z-1320) (Anaerocellum thermophilum)

Class: Pyrimidine metabolism

Sub-pathway: (S)-dihydroorotate from bicarbonate
Step 2 of 3: Aspartate carbamoyltransferase catalytic subunit, gene pyrB (Athe_1375), UniProt B9MS21, EC 2.1.3.2
  carbamoyl phosphate + L-aspartate = N-carbamoyl-L-aspartate + phosphate + H(+) [RHEA:20013]
  Evidence for the pathway: by sequence model
Step 3 of 3: Dihydroorotase, gene pyrC (Athe_1376), UniProt B9MS22, EC 3.5.2.3
  (S)-dihydroorotate + H2O = N-carbamoyl-L-aspartate + H(+) [RHEA:24296]
  Cofactors: Zn(2+)
  Evidence for the pathway: by sequence model

Sub-pathway: orotate from (S)-dihydroorotate (NAD(+) route)
Step 1 of 1: Dihydroorotate dehydrogenase B (NAD(+)), catalytic subunit, gene pyrD (Athe_1380), UniProt B9MS26, EC 1.3.1.14
  (S)-dihydroorotate + NAD(+) = orotate + NADH + H(+) [RHEA:13513]
  Cofactors: FMN
  Location: Cytoplasm
  Function: Catalyzes the conversion of dihydroorotate to orotate with NAD(+) as electron acceptor.

Sub-pathway: UMP from orotate
Step 1 of 2: Orotate phosphoribosyltransferase, gene pyrE (Athe_1382), UniProt B9MS28, EC 2.4.2.10
  orotidine 5'-phosphate + diphosphate = orotate + 5-phospho-alpha-D-ribose 1-diphosphate [RHEA:10380]
  Cofactors: Mg(2+)
  Function: Catalyzes the transfer of a ribosyl phosphate group from 5-phosphoribose 1-diphosphate to orotate, leading to the formation of orotidine monophosphate (OMP).
  Evidence for the pathway: by sequence model
Step 2 of 2: Orotidine 5'-phosphate decarboxylase, gene pyrF (Athe_1377), UniProt B9MS23, EC 4.1.1.23
  orotidine 5'-phosphate + H(+) = UMP + CO2 [RHEA:11596]
  Evidence for the pathway: by sequence model
